EC 2.3.1.29: glycine C-acetyltransferase (BRENDA)
Reaction: acetyl-CoA + glycine = CoA + L-2-amino-3-oxobutanoate
Class: Transferases > Acyltransferases > Transferring groups other than aminoacyl groups
Synonyms: 2-amino-3-ketobutyrate CoA ligase, 2-amino-3-ketobutyrate coenzyme A ligase, 2-amino-3-ketobutyrate-CoA ligase, 2-amino-3-oxobutyrate CoA ligase, acetyltransferase, glycine, alpha-amino-beta-oxobutyrate CoA-ligase, aminoacetone synthase, aminoacetone synthetase, glycine acetyltransferase, KBL
KEGG pathways: Glycine, serine and threonine metabolism
MetaCyc pathways: L-threonine degradation II
BRENDA pathways: threonine metabolism

Tressel, T.; Thompson, R.; Zieske, L.R.; Menendez, M.I.T.S.; Davis, L. Interaction between L-threonine dehydrogenase and aminoacetone synthetase and mechanism of aminoacetone production (1986), J. Biol. Chem., 261, 16428-16437.
Organisms: Sus scrofa
Reaction and mechanism: acetyl-CoA + glycine = CoA + L-2-amino-3-oxobutanoate (reaction mechanism); acetyl-CoA + glycine = CoA + L-2-amino-3-oxobutanoate (physical interaction between threonine dehydrogenase and aminoacetone synthetase demonstrated, the two enzymes form a complex)
Natural substrates and products: acetyl-CoA + glycine -> CoA + 2-amino-3-oxobutanoate (involved in L-threonine catabolism, inducible)
Substrates and products: acetyl-CoA + glycine <=> CoA + 2-amino-3-oxobutanoate
Subunits: the threonine dehydrogenase and the aminoacetone synthetase form a complex with an apparent stoichiometry of two dimers of aminoacetone synthetase to one threonine dehydrogenase tetramer
Molecular weight: when loaded together threonine dehydrogease and aminoacetone synthetase co-eludes at a molecular weight of 150000 Da; 56000 Da (gel filtration)

McGilvray, D.; Morris, J.G. Utilization of L-threonine by a species of Arthrobacter. A novel catabolic role for aminoacetone synthase (1969), Biochem. J., 112, 657-671.
Organisms: Arthrobacter sp.
Protein: grown on L-threonine
Natural substrates and products: acetyl-CoA + glycine -> CoA + 2-amino-3-oxobutanoate (involved in L-threonine catabolism, inducible)
Substrates and products: acetyl-CoA + glycine -> CoA + 2-amino-3-oxobutanoate (product: spontaneous decarboxylation to aminoacetone)
Activators (+): iodoacetamide (increases yield of aminoacetone by 50%)
Inhibitors (-): CoA; glutathione; L-cysteine; no inhibition by DTNB; not: glycine

Mukherjee, J.J.; Dekker, E.E. Purification, properties, and N-terminal amino acid sequence of homogeneous Escherichia coli 2-amino-3-ketobutyrate CoA ligase, a pyridoxal phosphate-dependent enzyme (1987), J. Biol. Chem., 262, 14441-14447.
Organisms: Escherichia coli
Protein: K-12-mutant SBD-76, grown on L-threonine
Natural substrates and products: acetyl-CoA + glycine -> CoA + 2-amino-3-oxobutanoate (involved in L-threonine catabolism, inducible)
Substrates and products: acetyl-CoA + glycine <=> CoA + 2-amino-3-oxobutanoate (not: valeryl-CoA, glutaryl-CoA); acetyl-CoA + glycine <=> CoA + 2-amino-3-oxobutanoate (specific for glycine); acetyl-CoA + glycine <=> CoA + 2-amino-3-oxobutanoate (succinyl-CoA); acetyl-CoA + glycine <=> CoA + 2-amino-3-oxobutanoate (no substrate: L-alanine); acetyl-CoA + glycine <=> CoA + 2-amino-3-oxobutanoate (no substrates: glycinamide, 2-aminoethanol, aminomethylphosphonic acid, aminomalonate); acetyl-CoA + glycine <=> CoA + 2-amino-3-oxobutanoate (no substrate: glycine methylester); acetyl-CoA + glycine <=> CoA + 2-amino-3-oxobutanoate (no substrates: L-serine, L-threonine, L-valine, L-leucine); n-butyryl-CoA + glycine -> CoA + 2-amino-3-oxohexanoate (reaction at 16% the rate of acetyl-CoA); n-propionyl-CoA + glycine -> CoA + 2-amino-3-oxopentanoate (reaction at 127% the rate of acetyl-CoA)
Cofactors: pyridoxal 5'-phosphate
Activators (+): 5,5'-dithiobis(2-nitrobenzoic acid); iodoacetamide (not); N-ethylmaleimide; p-mercuribenzoate
Inhibitors (-): aminomalonic acid; Aminomethylphosphonic acid; Aminooxyacetate; Ba2+; Ca2+; Cd2+ (strong); CoA (strong); Cu2+ (strong); DTT; glutathione; Hg2+ (strong); hydroxylamine (pyridoxal 5'-phosphate restores); IAA; L-cysteine; Mn2+; no inhibition by DTNB; not: PCMB, glycine methylester, glycinamide; NaBH4; Ni2+; phenylhydrazine; Semicarbazide; Sr2+; Zn2+
Ki: 0.14 mM for aminomalonic acid; 3.6 mM for Aminomethylphosphonic acid
KM: 0.059 mM for acetyl-CoA; 0.08 mM for propionyl-CoA; 12 mM for butyryl-CoA
Specific activity: 2.76 µmol/min/mg
Post-translational modification: no carbohydrates
Subunits: dimer (2 * 41690, gel filtration, denaturating conditions, 2 * 41930, SDS-PAGE, 2 * 42093, calculated from amino acid composition)
Molecular weight: 41690 Da (2 * 41690, gel filtration, denaturating conditions, 2 * 41930, SDS-PAGE, 2 * 42093, calculated from amino acid composition); 41930 Da (2 * 41690, gel filtration, denaturating conditions, 2 * 41930, SDS-PAGE, 2 * 42093, calculated from amino acid composition); 42093 Da (2 * 41690, gel filtration, denaturating conditions, 2 * 41930, SDS-PAGE, 2 * 42093, calculated from amino acid composition); 84190 Da (calculated from amino acid composition); 85000 Da (gel filtration); 90480 Da (sucrose density gradient centrifugation)
pH optimum: 7.5
pH range: 6-9 (about 30% of maximal activity at pH 6.0 and 43% at 9.0)
Temperature optimum: 25 °C (assay at)
Stability: glycerol, 10% v/v, stabilizes

Mukherjee, J.J.; Dekker, E.E. Inactivation of Escherichia coli 2-amino-3-ketobutyrate CoA ligase by phenylglyoxal and identification of an active-site arginine peptide (1992), Arch. Biochem. Biophys., 299, 147-153.
Organisms: Escherichia coli
Protein: K-12-mutant SBD-76, grown on L-threonine
Substrates and products: acetyl-CoA + glycine -> CoA + 2-amino-3-oxobutanoate (specific for glycine)
Cofactors: pyridoxal 5'-phosphate (active-site mapping)
Inhibitors (-): 1,2-Cyclohexanedione (inactivation); 2,3-Butanedione (inactivation); 4-(Oxoacetyl)phenoxyacetic acid; Phenylglyoxal (inactivation, 50% protection by pyridoxal 5'-phosphate or CoA (glycine or threonine to some extent), kinetics)
KM: 12 mM for glycine
Post-translational modification: side-chain modification (the phenylglyoxal-inactivated enzyme is associated with the loss of 1.5 arginine residue per ligase subunit)
Temperature optimum: 25 °C (assay at)

Mukherjee, J.J.; Dekker, E.E. 2-Amino-3-ketobutyrate CoA ligase of Escherichia coli: stoichiometry of pyridoxal phosphate binding and location of the pyridoxyllysine peptide in the primary structure of the enzyme (1990), Biochim. Biophys. Acta, 1037, 24-29.
Organisms: Escherichia coli
Substrates and products: acetyl-CoA + glycine -> CoA + 2-amino-3-oxobutanoate
Cofactors: pyridoxal 5'-phosphate (requirement, stoichiometry: 1 mol per mol subunit); pyridoxal 5'-phosphate (location of pyridoxyllysine peptide in primary structure of enzyme)
Subunits: dimer
Molecular weight: 84190 Da
pH optimum: 7.5
Stability: EDTA, 1 mM, stabilizes; ethylene glycol, 20%, stabilizes

Aronson, B.D.; Ravnikar, P.D.; Somerville, R.L. Nucleotide sequence of the 2-amino-3-ketobutyrate coenzyme A ligase (kbl) gene of E. coli (1988), Nucleic Acids Res., 16, 3586.
Organisms: Escherichia coli
Protein: kbl (P0AB77)
Molecular weight: nucleotide sequence

Fubara, B.; Eckenrode, F.; Tressel, T.; Davis, L. Purification and properties of aminoacetone synthetase from beef liver mitochondria (1986), J. Biol. Chem., 261, 12189-12196.
Organisms: Bos taurus
Natural substrates and products: acetyl-CoA + glycine -> CoA + 2-amino-3-oxobutanoate (involved in L-threonine catabolism, inducible)
Substrates and products: acetyl-CoA + aminomalonate -> CoA + CO2 + 2-amino-3-oxobutanoate (product: same product as in reaction with glycine, aminomalonate is decarboxylated to glycine by the enzyme, in the absence of acetyl-CoA: glycine is the product); acetyl-CoA + glycine <=> CoA + 2-amino-3-oxobutanoate (specific for glycine; product: spontaneous decarboxylation to aminoacetone); acetyl-CoA + glycine <=> CoA + 2-amino-3-oxobutanoate (succinyl-CoA; product: spontaneous decarboxylation to aminoacetone); acetyl-CoA + glycine <=> CoA + 2-amino-3-oxobutanoate (not: acetyl phosphate; product: spontaneous decarboxylation to aminoacetone); acetyl-CoA + glycine <=> CoA + 2-amino-3-oxobutanoate (no substrate: L-alanine; product: spontaneous decarboxylation to aminoacetone); acetyl-CoA + glycine <=> CoA + 2-amino-3-oxobutanoate (no substrate: glycine methylester; product: spontaneous decarboxylation to aminoacetone); acetyl-CoA + glycine <=> CoA + 2-amino-3-oxobutanoate (acetyl-CoA cannot be replaced by acetyl phosphate; product: spontaneous decarboxylation to aminoacetone)
Cofactors: pyridoxal 5'-phosphate (requirement, stoichiometry: 1 mol per mol subunit)
Inhibitors (-): Glycine methyl ester (inactivation); IAA; no inhibition by DTNB
KM: 0.053 mM for acetyl-CoA; 22 mM for glycine
Specific activity: 16.4 µmol/min/mg
Localisation: mitochondrion
Source tissue: liver
Subunits: dimer (2 * 28000, SDS-PAGE, 2 * 29165, calculated from amino acid composition)
Molecular weight: 28000 Da (2 * 28000, SDS-PAGE, 2 * 29165, calculated from amino acid composition); 29165 Da (2 * 28000, SDS-PAGE, 2 * 29165, calculated from amino acid composition); 56000 Da (gel filtration); 58330 Da (calculated from amino acid composition)
pH optimum: pI: 5.2; 7.5
Temperature optimum: 30 °C (assay at)
pH stability: 6.5-8 (stable)
Stability: glycerol, 10% v/v, stabilizes; glycine stabilizes

Tong, H.; Davis, L. 2-Amino-3-ketobutyrate-CoA ligase from beef liver mitochondria. Purification and partial sequence (1994), J. Biol. Chem., 269, 4057-4064.
Organisms: Bos taurus
Natural substrates and products: acetyl-CoA + glycine -> CoA + 2-amino-3-oxobutanoate (involved in L-threonine catabolism, inducible)
Substrates and products: acetyl-CoA + glycine <=> CoA + 2-amino-3-oxobutanoate (product: spontaneous decarboxylation to aminoacetone)
Cofactors: pyridoxal 5'-phosphate
Specific activity: 18 µmol/min/mg
Localisation: mitochondrion
Source tissue: liver
Subunits: monomer (1 * 44000, SDS-PAGE)
Molecular weight: 44000 Da

Tong, H.; Davis, L. 2-Amino-3-ketobutyrate-CoA ligase from beef liver mitochondria: An NMR spectroscopic study of low-barrier hydrogen bonds of a pyridoxal 5'-phosphate-dependent enzyme (1995), Biochemistry, 34, 3362-3367.
Organisms: Bos taurus
Natural substrates and products: acetyl-CoA + glycine -> CoA + 2-amino-3-oxobutanoate (involved in L-threonine catabolism, inducible)
Substrates and products: acetyl-CoA + glycine -> CoA + 2-amino-3-oxobutanoate
Cofactors: pyridoxal 5'-phosphate (pyridoxal 5'-phosphate is covalently bound to an active site lysine, formation of a Schiff base); pyridoxal 5'-phosphate (requirement, stoichiometry: 1 mol per mol subunit)
Inhibitors (-): L-cysteine (enzyme reacts reversibly with L-cysteine)
Localisation: mitochondrion
Source tissue: liver
Subunits: monomer (1 * 43000, SDS-PAGE)
Molecular weight: 43000 Da
pH range: 5.1-9.4 (absorbtion spectrum does not change significantly)

Edgar, A.J.; Polak, J.M. Molecular cloning of the human and murine 2-amino-3-ketobutyrate coenzyme A ligase cDNAs (2000), Eur. J. Biochem., 267, 1805-1812.
Organisms: Bos taurus, Homo sapiens, Mus musculus, Escherichia coli
Protein: kbl (P0AB77) [Escherichia coli]
Reaction and mechanism: acetyl-CoA + glycine = CoA + L-2-amino-3-oxobutanoate (reaction mechanism) [Escherichia coli]
Natural substrates and products: acetyl-CoA + glycine -> CoA + 2-amino-3-oxobutanoate (enzyme catalyzes the second reaction step on the main metabolic degradation pathway for threonine) [Mus musculus, Homo sapiens, Bos taurus, Escherichia coli]
Substrates and products: acetyl-CoA + glycine <=> CoA + 2-amino-3-oxobutanoate (product: spontaneous decarboxylation to aminoacetone) [Mus musculus, Homo sapiens, Bos taurus]; acetyl-CoA + glycine -> CoA + 2-amino-3-oxobutanoate (product: spontaneous decarboxylation to aminoacetone) [Escherichia coli]
Cofactors: pyridoxal 5'-phosphate [Bos taurus, Escherichia coli]
Localisation: cytoplasm (enzyme synthesized in cytoplasm) [Homo sapiens]; mitochondrion [Mus musculus, Bos taurus]; mitochondrion (enzyme imported into mitochondrion from cytoplasm) [Homo sapiens]
Source tissue: brain [Homo sapiens]; heart [Homo sapiens]; liver [Bos taurus]; lung [Mus musculus, Homo sapiens]; pancreas [Homo sapiens]
Subunits: dimer [Bos taurus]; dimer (2 * 43000, SDS-PAGE) [Escherichia coli]
Molecular weight: 43000 Da (2 * 43000, SDS-PAGE) [Escherichia coli]; 80000 Da (dynamic ligth scattering measurement) [Escherichia coli]
Crystal structure: external aldimine in the crystal structure, interaction between aldimine and the side chains in the substrate binding site explain the specificity to the substrate [Escherichia coli]
Cloning: bovine partial [Mus musculus, Homo sapiens, Bos taurus, Escherichia coli]; expressed in Escherichia coli [Mus musculus, Homo sapiens, Bos taurus, Escherichia coli]

Bashir, Q.; Rashid, N.; Akhtar, M. Mechanism and substrate stereochemistry of 2-amino-3-oxobutyrate CoA ligase: implications for 5-aminolevulinate synthase and related enzymes (2006), Chem. Commun. (Camb. ), 2006, 5065-5067.
Organisms: Escherichia coli
Reaction and mechanism: acetyl-CoA + glycine = CoA + L-2-amino-3-oxobutanoate (the condensation process involves the loss of the pro-R hydrogen atom of glycine and occurs with the inversion of stereochemistry)
Substrates and products: acetyl-CoA + glycine -> CoA + 2-amino-3-oxobutanoate (the condensation process involves the loss of the pro-R hydrogen atom of glycine and occurs with the inversion of stereochemistry)
Names used: 2-amino-3-oxobutyrate CoA ligase

Kubota, T.; Shimono, J.; Kanameda, C.; Izumi, Y. The first thermophilic alpha-oxoamine synthase family enzyme that has activities of 2-amino-3-ketobutyrate CoA ligase and 7-keto-8-aminopelargonic acid synthase: cloning and overexpression of the gene from an extreme thermophile, Thermus thermophilus, and (2007), Biosci. Biotechnol. Biochem., 71, 3033-3040.
Organisms: Thermus thermophilus
Substrates and products: acetyl-CoA + glycine -> CoA + L-2-amino-3-oxobutanoate; acetyl-CoA + L-alanine -> CoA + ?
Cofactors: pyridoxal 5'-phosphate
KM: 0.03 mM for acetyl-CoA; 0.25 mM for glycine; 11.8 mM for L-alanine
Specific activity: 0.19 µmol/min/mg
Subunits: dimer (native PAGE)
Molecular weight: 43000 Da (SDS-PAGE); 85000 Da (native PAGE)
pH optimum: 6
Temperature optimum: 70 °C
Thermal stability: enzyme shows high thermostability at 70°C for 1 h and a half-life of 1 h at 80°C
Cloning: overexpressed in Escherichia coli
Names used: KBL (enzyme is found to catalyze also the 7-keto-8-aminopelargnic acid (KAPA) synthase reaction)

Hoshino, A.; Fujii, H. Nuclear translocation of 2-amino-3-ketobutyrate coenzyme A ligase by cold and osmotic stress (2007), Cell Stress Chaperones, 12, 186-191.
Organisms: Mus musculus
Localisation: cytoplasm (KBL is localised in the cytoplasm of NIH3T3 cells); nucleus (by using inducible translocation trap (ITT), a reporter gene-based screening technique, nuclear translocation of 2-amino-3-ketobutyrate coenzyme A ligase (KBL) is detected in response to cold and osmotic stresses)
Names used: KBL

Jamil, F. Kinetics of the exchange reaction catalyzed by 2-amino-3-ketobutyrate CoA ligase (2015), Front. Biol., 10, 503-507.
Organisms: Escherichia coli
Natural substrates and products: acetyl-CoA + glycine -> CoA + L-2-amino-3-oxobutanoate (condensation reaction)
Substrates and products: the enzyme catalyzes the exchange of pro-R hydrogen of glycine with protons in the medium
Cofactors: acetyl-CoA
KM: kinetics of the exchange of pro-R hydrogen of glycine with protons in the medium by the enzyme
Function: evolution (2-amino-3-ketobutyrate CoA ligase of Escherichia coli is a member of the alpha-oxoamine synthase family)
Subunits: x * 43117.15, recombinant enzyme, mass spectrometry, x * 43000, recombinant enzyme, SDS-PAGE
Molecular weight: 43000 Da (x * 43117.15, recombinant enzyme, mass spectrometry, x * 43000, recombinant enzyme, SDS-PAGE)
pH optimum: 8 (assay at)
Temperature optimum: 37 °C (assay at)
Cloning: recombinant expresssion in Escherichia coli
Purification: recombinant enzyme by ammonium sulfate fractionation, anion exchange and hydrophobic interaction chromatography, followed by gel filtration
Names used: 2-amino-3-ketobutyrate CoA ligase; KBL

Zhang, L.; Cao, Y.; Tong, J.; Xu, Y. An alkylpyrazine synthesis mechanism involving L-threonine-3-dehydrogenase describes the production of 2,5-dimethylpyrazine and 2,3,5-trimethylpyrazine by Bacillus subtilis (2019), Appl. Environ. Microbiol., 85, e01807 .
Organisms: Bacillus subtilis, Bacillus subtilis 168
Application: synthesis (enzyme is applied in synthesis of 2,5-dimethylpyrazine. Bacillus subtilis can synthesize 2,5-dimethylpyrazine by using L-threonine as the substrate via aminoacetone. The reaction from L-threonine to L-2-amino-acetoacetate is catalyzed by L-threonine-3-dehydrogenase. L-2-Amino-acetoacetate can spontaneously decarboxylate to form aminoacetone. The reaction from aminoacetone to 2,5-dimethylpyrazine is a pH-dependent nonenzymatic reaction. Inactivation of 2-amino-3-ketobutyrate CoA ligase improves 2,5-dimethylpyrazine production) [Bacillus subtilis]
Names used: KBL [Bacillus subtilis]

Motoyama, T.; Nakano, S.; Hasebe, F.; Miyata, R.; Kumazawa, S.; Miyoshi, N.; Ito, S. Chemoenzymatic synthesis of 3-ethyl-2,5-dimethylpyrazine by L-threonine 3-dehydrogenase and 2-amino-3-ketobutyrate CoA ligase/L-threonine aldolase (2021), Commun. Chem., 4, 108.
Organisms: Cupriavidus necator, Cupriavidus necator DSM 428
Protein: kbl (Q0K313) [Cupriavidus necator, Cupriavidus necator DSM 428]
Substrates and products: CoA + L-2-amino-3-oxobutanoate -> acetyl-CoA + glycine [Cupriavidus necator, Cupriavidus necator DSM 428]
Names used: CnKBL [Cupriavidus necator]